Possible Homo sapiens genes, matched automatically to the figure's text: IL17RC, TYK2, JAK2, IL17RA, STAT4, STAT3, IL17RB, MYD88, IRAK4, TRAF6, TRAF3, IMPACT, IFNGR2, TRADD, SMAD2, SMAD3, MAL

Caption: The role of multiple cytokines and signaling pathways in psoriasis is highly significant. Cytokines secreted by immune cells bind to their corresponding receptors. For instance, the massive release of IL-23, IL-6, IL-9, IL-22, and IFN-γ activates the intracellular JAK-STAT signaling pathway, thereby triggering downstream inflammatory responses. Meanwhile, IL-17, members of the IL-1 family, and TNF-α amplify the inflammatory response by activating the NF-κB signaling pathway. Under the combined influence of these inflammatory factors and signaling pathways, the inflammatory response in psoriasis continues to escalate, promoting the involvement of additional inflammatory cells (such as Th17 and DCs). This results in a multidimensional stimulation of keratinocytes, ultimately leading to further deterioration of the psoriasis condition
Paper: Interventions in cytokine signaling: novel horizons for psoriasis treatment. Lisha Li, et al. Front Immunol. 2025;16(NA). PMC12037536, F5
Pathway figure: Multiple cytokines and signaling pathways in psoriasis is highly significant
